Curated chemical-gene interactions, Comparative Toxicogenomics Database
Organism: Salmo salar

Effects on cell and tissue processes:
- [Dichlorodiphenyl Dichloroethylene affects regulation of cellular amino acid metabolic process] which results in increased abundance of the compound, in Hepatocytes, Cells, Cultured (PMID 29148584)

Compound: S-Adenosylhomocysteine (MeSH D012435)
